MNXR99195: Fatty-acid--CoA ligase

Reaction: (6Z,9Z,12Z,15Z,18Z)-tetracosapentaenoyl-CoA (MNXM1103884) + diphosphate (MNXM11) + AMP (MNXM728294) = (6Z,9Z,12Z,15Z,18Z)-tetracosapentaenoate (MNXM12998) + ATP (MNXM3) + CoA (MNXM727276)
Mass and charge balanced.
Compounds:
- (6Z,9Z,12Z,15Z,18Z)-tetracosapentaenoyl-CoA (MNXM1103884; chebi:74084), C45H68N7O17P3S, charge -4, SMILES CCCCC/C=C\C/C=C\C/C=C\C/C=C\C/C=C\CCCCC(=O)SCCNC(=O)CCNC(=O)[C@H](O)C(C)(C)COP(=O)([O-])OP(=O)([O-])OC[C@H]1O[C@@H](N2C=NC3=C2N=CN=C3N)[C@H](O)[C@@H]1OP(=O)([O-])[O-]
- diphosphate (MNXM11; chebi:33019), HO7P2, charge -3, SMILES [H]OP(=O)([O-])OP(=O)([O-])[O-]
- AMP (MNXM728294; chebi:456215), C10H12N5O7P, charge -2, SMILES NC1=NC=NC2=C1N=CN2[C@@H]1O[C@H](COP(=O)([O-])[O-])[C@@H](O)[C@H]1O
- (6Z,9Z,12Z,15Z,18Z)-tetracosapentaenoate (MNXM12998; chebi:77228), C24H37O2, charge -1, SMILES CCCCC/C=C\C/C=C\C/C=C\C/C=C\C/C=C\CCCCC(=O)[O-]
- ATP (MNXM3; chebi:30616), C10H12N5O13P3, charge -4, SMILES NC1=NC=NC2=C1N=CN2[C@@H]1O[C@H](COP(=O)([O-])OP(=O)([O-])OP(=O)([O-])[O-])[C@@H](O)[C@H]1O
- CoA (MNXM727276; chebi:57287), C21H32N7O16P3S, charge -4, SMILES CC(C)(COP(=O)([O-])OP(=O)([O-])OC[C@H]1O[C@@H](N2C=NC3=C2N=CN=C3N)[C@H](O)[C@@H]1OP(=O)([O-])[O-])[C@@H](O)C(=O)NCCC(=O)NCCS

The same reaction in each source database:
- BiGG FACOAL245_1 (Fatty-acid--CoA ligase): AMP C10H12N5O7P + Diphosphate + Tetracosapentaenoyl coenzyme A, n-6 = ATP C10H12N5O13P3 + Coenzyme A + Tetracosapentaenoic acid, n-6
- BiGG RE3160R (Long-Chain-Fatty-Acid- Coenzyme A Ligase): AMP C10H12N5O7P + Diphosphate + Tetracosapentaenoyl coenzyme A, n-6 = Coenzyme A + ATP C10H12N5O13P3 + Tetracosapentaenoic acid, n-6
